Organism: Acidobacterium capsulatum (strain ATCC 51196 / DSM 11244 / BCRC 80197 / JCM 7670 / NBRC 15755 / NCIMB 13165 / 161)

Member: 7-cyano-7-deazaguanine synthase, gene queC (ACP_1848), UniProt C1F844, EC 6.3.4.20
  7-carboxy-7-carbaguanine + NH4(+) + 2 ATP => 7-cyano-7-carbaguanine + 2 AMP + 2 diphosphate + 2 H(+) [RHEA:27982]
  7-carboxy-7-carbaguanine + ATP + H(+) => 7-carboxyadenylyl-7-carbaguanine + diphosphate [RHEA:85175]
  7-carboxyadenylyl-7-carbaguanine + NH4(+) => 7-amido-7-carbaguanine + AMP + 2 H(+) [RHEA:85179]
  7-amido-7-carbaguanine + ATP => 7-iminomethyladenylyl-7-carbaguanine + diphosphate [RHEA:85183]
  7-iminomethyladenylyl-7-carbaguanine => 7-cyano-7-carbaguanine + AMP + H(+) [RHEA:85187]
  Cofactors: Zn(2+)
  Evidence for the pathway: by sequence model

Pathway: 7-cyano-7-deazaguanine biosynthesis (purine metabolism) in Acidobacterium capsulatum (strain ATCC 51196 / DSM 11244 / BCRC 80197 / JCM 7670 / NBRC 15755 / NCIMB 13165 / 161).
